Morganella morganii infection
KEGG disease H01350
Category: Bacterial infectious disease

The genera Morganella are gram-negative anaerobic rods and important opportunistic pathogens, which cause a wide variety of nosocomial infections following surgery. Morganella morganii can cause bacteremia and lead to major clinical problems, which are usually associated with common causes of catheter-associated bacteriuria, infections of the urinary and hepatobiliary tracts, wound infection, and septicemia.

Pathogens
- Morganella morganii subsp. morganii KT

Classification
- Genome-based classification of infectious diseases > Bacterial infections > Infections caused by enterobacteria

Cross-references
- MeSH: D011512

References
- Chen YT et al. Whole-genome sequencing and identification of Morganella morganii KT pathogenicity-related genes. BMC Genomics 13 Suppl 7:S4 (2012) doi:10.1186/1471-2164-13-S7-S4
